Tpmt (MGI:MGI:98812)
Organism: Mus musculus
Type: Gene Ontology causal activity model

Annotated activities:
- Tpmt has thiopurine S-methyltransferase activity [PMID 9539138]